2-dodecanoyl-sn-glycerol 3-phosphate (cpd15350) in ModelSEED biochemistry

formula C15H30O7P, charge -1, mass 353.0

BiGG 2ddecg3p

Formed in:
- 2-dodecanoyl-sn-glycerol 3-phosphate [outside] <=> 2-dodecanoyl-sn-glycerol 3-phosphate [inside] (rxn07932)
- H2O + 1,2-didodecanoyl-sn-glycerol 3-phosphate <=> H+ + ddca + 2-dodecanoyl-sn-glycerol 3-phosphate (rxn09123, EC 3.1.1.32)
Consumed in:
- H2O + 2-dodecanoyl-sn-glycerol 3-phosphate <=> 2 H+ + Glycerol-3-phosphate + ddca (rxn08817, EC 3.1.1.5)